tetradifon
Homo sapiens, Comparative Toxicogenomics Database, MeSH C005807

Tetradifon results in increased activity of protein:
- ESR1, ESR2 (PMID 26139245)

Effects on cell and tissue processes:
- tetradifon results in increased positive regulation of intracellular estrogen receptor signaling pathway, in Ovary, Cell Line, Tumor (PMID 26139245)
